Dinoprostone (part 1 of 4)
Homo sapiens, Comparative Toxicogenomics Database, MeSH D015232

Dinoprostone results in increased expression of protein:
- CCR7, CXCR4, IL12B, IL6 (PMID 16303787)
- CTNNB1, PTGER4 (PMID 30208247)
- CYP19A1, ESRRA (PMID 20351196)
- MMP9, TIMP1 (PMID 16330497)
- ACTA2 (PMID 27697457)
- AREG (PMID 16888076)
- ATF3 (PMID 30409902)
- BCL2 (PMID 9443418)
- BIRC3 (PMID 12837940)
- CYP1B1 (PMID 20093341)
- IGHE (PMID 15788148)
- MYC (PMID 8667251)
- PLA2G2A (PMID 15964894)
- PTGER2 (PMID 17709599)
- PTGS2 (PMID 12164941)
- STAR (PMID 19001523)

Dinoprostone results in increased expression of mRNA:
- CCL17, CCL22, CCR7, CXCR4 (PMID 16303787)
- CYP11A1, CYP17A1, HSD3B2, STAR (PMID 19001523)
- IL1R1, IL23A (PMID 19273625)
- MMP9, TIMP1 (PMID 16330497)
- AREG (PMID 15284208)
- CYP19A1 (PMID 16024248)
- CYP1B1 (PMID 20093341)
- EREG (PMID 16888076)
- ESRRA (PMID 20351196)
- FOS (PMID 10864209)
- IL12B (PMID 11369638)
- NRG1 (PMID 16357062)
- PTGS2 (PMID 12164941)

Dinoprostone results in decreased expression of mRNA:
- CCL2, CCL3, CCL4, CCL5, CCR5 (PMID 16303787)
- ADM, STAR (PMID 19253104)
- COL1A1 (PMID 8971655)
- IL12RB2 (PMID 9743329)
- SIRT1 (PMID 30409902)
- TBX21 (PMID 19273625)
- VEGFC (PMID 18509974)

Dinoprostone results in decreased expression of protein:
- CCR5, IL10, TNF (PMID 16303787)
- CDH1, GSK3B (PMID 30208247)
- IL2, TFRC (PMID 2989362)
- IFNG (PMID 15788148)
- IL12RB1 (PMID 9743329)
- SIRT1 (PMID 30409902)
- VEGFC (PMID 18509974)

Dinoprostone results in increased phosphorylation of protein:
- AKT1, EGFR (PMID 17805209)
- ATF1, CREB1 (PMID 12164941)
- MAPK1, MAPK3 (PMID 16888076)
- ESR1 (PMID 20093341)
- GSK3B (PMID 18395713)

Dinoprostone results in increased activity of protein:
- IL1R1, TNFRSF1A (PMID 19407222)
- MAPK1, MAPK3 (PMID 19201774)
- PTGER2, PTGER4 (PMID 23526216)
- CYP19A1 (PMID 15862962)
- HSD11B1 (PMID 17761898)

Dinoprostone results in increased secretion of protein:
- IL13, IL4, IL5 (PMID 15788148)
- CXCL8 (PMID 17709599)
- IL12B (PMID 11369638)
- MMP9 (PMID 19880272)

Dinoprostone results in decreased expression of:
- IL10, IL22, IL26 (PMID 19273625)
- IL2, IL2RA (PMID 2948675)
- IL2RG (PMID 19812686)

Dinoprostone results in decreased activity of protein:
- CASP3 (PMID 12837940)
- HSD11B2 (PMID 10377029)

Dinoprostone results in increased expression of:
- MYC (PMID 1315190)
- RORC (PMID 19273625)

Dinoprostone results in increased localization of protein:
- CTNNB1 (PMID 18395713)

Dinoprostone results in increased expression of protein modified form:
- EGFR (PMID 30208247)

Interactions in context:
- ABCC4 gene SNP affects the export of Dinoprostone (PMID 27659809)
- ABCC4 protein results in increased export of Dinoprostone (PMID 22155354, 27659809)
- ACE inhibits the reaction [Cocaine affects the abundance of Dinoprostone] (PMID 14738173)
- [ICI 118551 binds to and results in decreased activity of ADRB2 protein] inhibits the reaction [Nicotine results in increased abundance of Dinoprostone] (PMID 17369603)
- [sorbinil results in decreased activity of AKR1B1 protein] inhibits the reaction [Lipopolysaccharides results in increased secretion of Dinoprostone] (PMID 21334316)
- [zopolrestat results in decreased activity of AKR1B1 protein] inhibits the reaction [Antigens, Plant results in increased secretion of Dinoprostone] (PMID 21334316)
- Dinoprostone inhibits the reaction [isoliquiritigenin results in decreased activity of AKT1 protein] (PMID 23747687)
- Dinoprostone inhibits the reaction [isoliquiritigenin results in decreased phosphorylation of and results in decreased activity of AKT1 protein] (PMID 25094029)
- Gefitinib inhibits the reaction [Dinoprostone results in increased phosphorylation of AKT1 protein] (PMID 17805209)
- ANXA1 protein inhibits the reaction [Lipopolysaccharides results in increased abundance of Dinoprostone] (PMID 21777521)
- APP protein modified form results in increased secretion of Dinoprostone (PMID 28721267)
- CNB 001 inhibits the reaction [APP protein modified form results in increased secretion of Dinoprostone] (PMID 28721267)
- Dronabinol inhibits the reaction [APP protein modified form results in increased secretion of Dinoprostone] (PMID 28721267)
- L 685458 inhibits the reaction [APP protein modified form results in increased secretion of Dinoprostone] (PMID 28721267)
- N-(2-(4-bromocinnamylamino)ethyl)-5-isoquinolinesulfonamide inhibits the reaction [Dinoprostone results in increased expression of AREG mRNA] (PMID 16888076)
- U 0126 inhibits the reaction [Dinoprostone results in increased expression of AREG mRNA] (PMID 16888076)
- Bucladesine inhibits the reaction [Ketoconazole inhibits the reaction [Dinoprostone results in increased phosphorylation of ATF1 protein]] (PMID 12164941)
- [Dinoprostone co-treated with PTGER1 protein] results in increased phosphorylation of ATF1 protein (PMID 22188298)
- Dinoprostone promotes the reaction [ATF1 protein modified form binds to PTGS2 promoter] (PMID 12164941)
- Ketoconazole inhibits the reaction [Dinoprostone promotes the reaction [ATF1 protein modified form binds to PTGS2 promoter]] (PMID 12164941)
- Ketoconazole inhibits the reaction [Dinoprostone results in increased phosphorylation of ATF1 protein] (PMID 12164941)
- N-(2-(4-bromocinnamylamino)ethyl)-5-isoquinolinesulfonamide inhibits the reaction [[Dinoprostone co-treated with PTGER1 protein] results in increased phosphorylation of ATF1 protein] (PMID 22188298)
- N-(2-(4-bromocinnamylamino)ethyl)-5-isoquinolinesulfonamide inhibits the reaction [Dinoprostone results in increased phosphorylation of ATF1 protein] (PMID 12164941)
- ATF3 protein affects the reaction [Dinoprostone results in decreased expression of SIRT1 mRNA] (PMID 30409902)
- ATF3 protein affects the reaction [Dinoprostone results in increased expression of CYP19A1 protein] (PMID 30409902)
- Dinoprostone promotes the reaction [ATF3 protein binds to SIRT1 promoter] (PMID 30409902)
- N-(2-(4-bromocinnamylamino)ethyl)-5-isoquinolinesulfonamide inhibits the reaction [Dinoprostone results in increased expression of ATF3 protein] (PMID 30409902)
- [BAX binds to Dinoprostone] which results in increased localization of BAX (PMID 17369862)
- Dinoprostone inhibits the reaction [isoliquiritigenin results in increased cleavage of CASP3 protein] (PMID 25094029)
- Dinoprostone inhibits the reaction [isoliquiritigenin results in increased cleavage of CASP9 protein] (PMID 25094029)
- CAT protein results in decreased abundance of Dinoprostone (PMID 10899936)
- N-(2-cyclohexyloxy-4-nitrophenyl)methanesulfonamide inhibits the reaction [CAT protein results in decreased abundance of Dinoprostone] (PMID 10899936)
- Dinoprostone deficiency inhibits the reaction [Ketoconazole inhibits the reaction [TNF protein results in increased expression of CCL2 mRNA]] (PMID 16784723)
- Dinoprostone deficiency inhibits the reaction [Ketoconazole inhibits the reaction [TNF protein results in increased expression of CCL2 protein]] (PMID 16784723)
- Dinoprostone deficiency inhibits the reaction [Terbinafine inhibits the reaction [TNF protein results in increased expression of CCL2 mRNA]] (PMID 16784723)
- Dinoprostone deficiency inhibits the reaction [Terbinafine inhibits the reaction [TNF protein results in increased expression of CCL2 protein]] (PMID 16784723)
- Dinoprostone inhibits the reaction [Indomethacin inhibits the reaction [Roflumilast inhibits the reaction [Lipopolysaccharides results in increased secretion of CCL2 protein]]] (PMID 21913898)
- Dinoprostone promotes the reaction [Roflumilast inhibits the reaction [Lipopolysaccharides results in increased secretion of CCL2 protein]] (PMID 21913898)
- Dinoprostone promotes the reaction [roflumilast N-oxide inhibits the reaction [Lipopolysaccharides results in increased secretion of CCL2 protein]] (PMID 21913898)
- [Dinoprostone co-treated with IL1B] results in increased expression of CCL20 (PMID 19273625)
- Dinoprostone promotes the reaction [IL23A results in increased expression of CCL20] (PMID 19273625)
- IL23A promotes the reaction [[Dinoprostone co-treated with IL1B] results in increased expression of CCL20] (PMID 19273625)
- Dinoprostone deficiency inhibits the reaction [Ketoconazole inhibits the reaction [TNF protein results in increased expression of CCL27 mRNA]] (PMID 16784723)
- Dinoprostone deficiency inhibits the reaction [Ketoconazole inhibits the reaction [TNF protein results in increased expression of CCL27 protein]] (PMID 16784723)
- Dinoprostone deficiency inhibits the reaction [Terbinafine inhibits the reaction [TNF protein results in increased expression of CCL27 mRNA]] (PMID 16784723)
- Dinoprostone deficiency inhibits the reaction [Terbinafine inhibits the reaction [TNF protein results in increased expression of CCL27 protein]] (PMID 16784723)
- Dinoprostone inhibits the reaction [Indomethacin inhibits the reaction [Roflumilast inhibits the reaction [Lipopolysaccharides results in increased secretion of CCL3 protein]]] (PMID 21913898)
- Dinoprostone promotes the reaction [Roflumilast inhibits the reaction [Lipopolysaccharides results in increased secretion of CCL3 protein]] (PMID 21913898)
- Dinoprostone promotes the reaction [roflumilast N-oxide inhibits the reaction [Lipopolysaccharides results in increased secretion of CCL3 protein]] (PMID 21913898)
- Dinoprostone inhibits the reaction [Indomethacin inhibits the reaction [Roflumilast inhibits the reaction [Lipopolysaccharides results in increased secretion of CCL4 protein]]] (PMID 21913898)
- Dinoprostone promotes the reaction [Roflumilast inhibits the reaction [Lipopolysaccharides results in increased secretion of CCL4 protein]] (PMID 21913898)
- Dinoprostone promotes the reaction [roflumilast N-oxide inhibits the reaction [Lipopolysaccharides results in increased secretion of CCL4 protein]] (PMID 21913898)
- Dinoprostone deficiency inhibits the reaction [Ketoconazole inhibits the reaction [TNF protein results in increased expression of CCL5 mRNA]] (PMID 16784723)
- Dinoprostone deficiency inhibits the reaction [Ketoconazole inhibits the reaction [TNF protein results in increased expression of CCL5 protein]] (PMID 16784723)
- Dinoprostone deficiency inhibits the reaction [Terbinafine inhibits the reaction [TNF protein results in increased expression of CCL5 mRNA]] (PMID 16784723)
- Dinoprostone deficiency inhibits the reaction [Terbinafine inhibits the reaction [TNF protein results in increased expression of CCL5 protein]] (PMID 16784723)
- [Dinoprostone co-treated with IL1B co-treated with IL23A] affects the expression of CCR6 (PMID 19273625)
- [IL4 protein co-treated with CSF2 protein co-treated with TNF protein co-treated with Dinoprostone co-treated with IL1B protein co-treated with IL6 protein] results in increased expression of CCR7 protein (PMID 18952292)
- cryptotanshinone inhibits the reaction [Dinoprostone results in decreased expression of CDH1 protein] (PMID 30208247)
- butylbenzyl phthalate inhibits the reaction [CGA protein results in increased secretion of Dinoprostone] (PMID 25016925)
- CGA protein results in increased secretion of Dinoprostone (PMID 25016925)
- Dibutyl Phthalate inhibits the reaction [CGA protein results in increased secretion of Dinoprostone] (PMID 25016925)
- Diethylhexyl Phthalate inhibits the reaction [CGA protein results in increased secretion of Dinoprostone] (PMID 25016925)
- Bucladesine inhibits the reaction [Ketoconazole inhibits the reaction [Dinoprostone results in increased phosphorylation of CREB1 protein]] (PMID 12164941)
- CREB1 protein promotes the reaction [[nickel sulfate co-treated with Dinoprostone] results in increased secretion of CXCL8 protein] (PMID 23526216)
- Dinoprostone promotes the reaction [CREB1 protein modified form binds to PTGS2 promoter] (PMID 12164941)
- Ketoconazole inhibits the reaction [Dinoprostone promotes the reaction [CREB1 protein modified form binds to PTGS2 promoter]] (PMID 12164941)
- Ketoconazole inhibits the reaction [Dinoprostone results in increased phosphorylation of CREB1 protein] (PMID 12164941)
- N-(2-(4-bromocinnamylamino)ethyl)-5-isoquinolinesulfonamide inhibits the reaction [Dinoprostone results in increased phosphorylation of CREB1 protein] (PMID 12164941)
- [nickel sulfate co-treated with Dinoprostone] results in increased expression of CREB1 protein (PMID 23526216)
- [IL4 protein co-treated with CSF2 protein co-treated with TNF protein co-treated with Dinoprostone co-treated with IL1B protein co-treated with IL6 protein] results in increased expression of MUC1 protein (PMID 18952292)
- cryptotanshinone inhibits the reaction [Dinoprostone results in increased expression of CTNNB1 protein] (PMID 30208247)
- Dinoprostone inhibits the reaction [Indomethacin inhibits the reaction [Roflumilast inhibits the reaction [Lipopolysaccharides results in increased secretion of CXCL10 protein]]] (PMID 21913898)
- Dinoprostone inhibits the reaction [Lipopolysaccharides results in increased secretion of CXCL10 protein] (PMID 21913898)
- Dinoprostone promotes the reaction [Roflumilast inhibits the reaction [Lipopolysaccharides results in increased secretion of CXCL10 protein]] (PMID 21913898)
- Dinoprostone promotes the reaction [roflumilast N-oxide inhibits the reaction [Lipopolysaccharides results in increased secretion of CXCL10 protein]] (PMID 21913898)
- 6-isopropoxy-9-oxoxanthene-2-carboxylic acid inhibits the reaction [[nickel sulfate co-treated with Dinoprostone] results in increased secretion of CXCL8 protein] (PMID 23526216)
- Dinoprostone promotes the reaction [DDIT3 protein binds to CXCL8 promoter] (PMID 17709599)
- [[Dinoprostone results in increased activity of PTGER2 protein] which results in increased susceptibility to nickel sulfate] which results in increased secretion of CXCL8 protein (PMID 23526216)
- [[Dinoprostone results in increased activity of PTGER4 protein] which results in increased susceptibility to nickel sulfate] which results in increased secretion of CXCL8 protein (PMID 23526216)
- HIF1A protein promotes the reaction [[nickel sulfate co-treated with Dinoprostone] results in increased secretion of CXCL8 protein] (PMID 23526216)
- L-161982 inhibits the reaction [[nickel sulfate co-treated with Dinoprostone] results in increased secretion of CXCL8 protein] (PMID 23526216)
- [nickel sulfate co-treated with Dinoprostone] results in increased secretion of CXCL8 protein (PMID 18832182, 23526216)
- SB 203580 inhibits the reaction [[nickel sulfate co-treated with Dinoprostone] results in increased secretion of CXCL8 protein] (PMID 23526216)
- 2-methoxyoestrone-3-O-sulphamate inhibits the reaction [Dinoprostone results in increased activity of CYP19A1 protein] (PMID 15862962)
- 6-isopropoxy-9-oxoxanthene-2-carboxylic acid inhibits the reaction [Dinoprostone results in increased expression of CYP19A1 mRNA] (PMID 31238046)
- bakuchiol inhibits the reaction [Dinoprostone results in increased expression of CYP19A1 mRNA] (PMID 31238046)
- Chlordan inhibits the reaction [Dinoprostone results in increased expression of CYP19A1 mRNA] (PMID 20351196)
- Chlordan inhibits the reaction [Dinoprostone results in increased expression of CYP19A1 protein] (PMID 20351196)
- Dinoprostone inhibits the reaction [NR2F2 protein binds to CYP19A1 promoter] (PMID 19001523)
- Dinoprostone inhibits the reaction [WT1 protein binds to CYP19A1 promoter] (PMID 19001523)
- Dinoprostone promotes the reaction [EP300 protein binds to CYP19A1 promoter] (PMID 30409902)
- Dinoprostone promotes the reaction [ESRRA protein binds to CYP19A1 promoter] (PMID 20351196)
- Dinoprostone promotes the reaction [ESRRA protein results in increased expression of CYP19A1 mRNA] (PMID 20351196)
- Dinoprostone promotes the reaction [ESRRA protein results in increased expression of CYP19A1 protein] (PMID 20351196)
- Dinoprostone promotes the reaction [NR5A1 protein binds to CYP19A1 promoter] (PMID 19001523)
- ESRRA protein promotes the reaction [Dinoprostone results in increased expression of CYP19A1 mRNA] (PMID 20351196)
- ESRRA protein promotes the reaction [Dinoprostone results in increased expression of CYP19A1 protein] (PMID 20351196)
- KAT2B protein affects the reaction [Dinoprostone promotes the reaction [EP300 protein binds to CYP19A1 promoter]] (PMID 30409902)
- KAT2B protein affects the reaction [Dinoprostone results in increased expression of CYP19A1 protein] (PMID 30409902)
- Resveratrol inhibits the reaction [Dinoprostone results in increased expression of CYP19A1 protein] (PMID 30409902)
- SIRT1 protein inhibits the reaction [Dinoprostone promotes the reaction [EP300 protein binds to CYP19A1 promoter]] (PMID 30409902)
- SIRT1 protein inhibits the reaction [Dinoprostone results in increased expression of CYP19A1 mRNA] (PMID 30409902)
- SIRT1 protein inhibits the reaction [Dinoprostone results in increased expression of CYP19A1 protein] (PMID 30409902)
- 2-(2-amino-3-methoxyphenyl)-4H-1-benzopyran-4-one inhibits the reaction [Dinoprostone results in increased expression of CYP1B1 mRNA] (PMID 20093341)
- 2-(2-amino-3-methoxyphenyl)-4H-1-benzopyran-4-one inhibits the reaction [Dinoprostone results in increased expression of CYP1B1 protein] (PMID 20093341)
- 2-(4-morpholinyl)-8-phenyl-4H-1-benzopyran-4-one inhibits the reaction [Dinoprostone results in increased expression of CYP1B1 mRNA] (PMID 20093341)
- 2-(4-morpholinyl)-8-phenyl-4H-1-benzopyran-4-one inhibits the reaction [Dinoprostone results in increased expression of CYP1B1 protein] (PMID 20093341)
- 6-isopropoxy-9-oxoxanthene-2-carboxylic acid inhibits the reaction [Dinoprostone results in increased expression of CYP1B1 mRNA] (PMID 20093341)
- 6-isopropoxy-9-oxoxanthene-2-carboxylic acid inhibits the reaction [Dinoprostone results in increased expression of CYP1B1 protein] (PMID 20093341)
- AH 23848 inhibits the reaction [Dinoprostone results in increased expression of CYP1B1 mRNA] (PMID 20093341)
- AH 23848 inhibits the reaction [Dinoprostone results in increased expression of CYP1B1 protein] (PMID 20093341)
- Fulvestrant inhibits the reaction [Dinoprostone results in increased expression of CYP1B1 mRNA] (PMID 20093341)
- Fulvestrant inhibits the reaction [Dinoprostone results in increased expression of CYP1B1 protein] (PMID 20093341)
- N-(2-(4-bromocinnamylamino)ethyl)-5-isoquinolinesulfonamide inhibits the reaction [Dinoprostone results in increased expression of CYP1B1 mRNA] (PMID 20093341)
- N-(2-(4-bromocinnamylamino)ethyl)-5-isoquinolinesulfonamide inhibits the reaction [Dinoprostone results in increased expression of CYP1B1 protein] (PMID 20093341)
- N-(2-cyclohexyloxy-4-nitrophenyl)methanesulfonamide inhibits the reaction [Dinoprostone results in increased expression of CYP1B1 mRNA] (PMID 20093341)
- N-(2-cyclohexyloxy-4-nitrophenyl)methanesulfonamide inhibits the reaction [Dinoprostone results in increased expression of CYP1B1 protein] (PMID 20093341)
- CYP4A11 protein results in increased secretion of Dinoprostone (PMID 23747687)
- isoliquiritigenin inhibits the reaction [CYP4A11 protein results in increased secretion of Dinoprostone] (PMID 23747687)
- DUSP1 mutant form inhibits the reaction [trichostatin A inhibits the reaction [[Lipopolysaccharides results in increased expression of PTGS2 protein] which results in increased chemical synthesis of Dinoprostone]] (PMID 21911040)
- 2-(2-amino-3-methoxyphenyl)-4H-1-benzopyran-4-one promotes the reaction [Hydrocortisone inhibits the reaction [EGF protein results in increased abundance of Dinoprostone]] (PMID 17805209)
- EGF protein results in increased abundance of Dinoprostone (PMID 17805209)
- Gefitinib promotes the reaction [Hydrocortisone inhibits the reaction [EGF protein results in increased abundance of Dinoprostone]] (PMID 17805209)
- Hydrocortisone inhibits the reaction [EGF protein results in increased abundance of Dinoprostone] (PMID 17805209)
- Indomethacin promotes the reaction [Hydrocortisone inhibits the reaction [EGF protein results in increased abundance of Dinoprostone]] (PMID 17805209)
- cryptotanshinone inhibits the reaction [Dinoprostone results in increased expression of EGFR protein modified form] (PMID 30208247)
- EGFR mutant form affects the reaction [[lead nitrate results in increased expression of PLA2G4A mRNA] which results in increased secretion of Dinoprostone] (PMID 20850495)
- EGFR mutant form affects the reaction [lead nitrate results in increased secretion of Dinoprostone] (PMID 20850495)
- EGFR protein results in increased secretion of Dinoprostone (PMID 16213893)
- Dinoprostone promotes the reaction [HIF1A protein binds to EP300 protein] (PMID 30409902)
- KAT2B protein affects the reaction [Dinoprostone promotes the reaction [HIF1A protein binds to EP300 protein]] (PMID 30409902)
- SIRT1 protein inhibits the reaction [Dinoprostone promotes the reaction [HIF1A protein binds to EP300 protein]] (PMID 30409902)
- N-(2-(4-bromocinnamylamino)ethyl)-5-isoquinolinesulfonamide inhibits the reaction [Dinoprostone results in increased expression of EREG mRNA] (PMID 16888076)
- U 0126 inhibits the reaction [Dinoprostone results in increased expression of EREG mRNA] (PMID 16888076)
- 6-isopropoxy-9-oxoxanthene-2-carboxylic acid inhibits the reaction [Dinoprostone results in increased expression of ESRRA mRNA] (PMID 20351196)
- 6-isopropoxy-9-oxoxanthene-2-carboxylic acid inhibits the reaction [Dinoprostone results in increased expression of ESRRA protein] (PMID 20351196)
- Dinoprostone promotes the reaction [ESRRA protein promotes the reaction [Testosterone results in increased abundance of Estradiol]] (PMID 20351196)
- F2 protein results in increased secretion of Dinoprostone (PMID 26385185)
- tricarbonyldichlororuthenium (II) dimer inhibits the reaction [F2 protein results in increased secretion of Dinoprostone] (PMID 26385185)
- zinc protoporphyrin inhibits the reaction [tricarbonyldichlororuthenium (II) dimer inhibits the reaction [F2 protein results in increased secretion of Dinoprostone]] (PMID 26385185)
- FGF20 protein results in increased abundance of Dinoprostone (PMID 12360478)
- Dinoprostone inhibits the reaction [Excitatory Amino Acid Agents results in increased activity of [PTGER2 protein co-treated with GLRA3 protein]] (PMID 15131310)
- cryptotanshinone inhibits the reaction [Dinoprostone results in decreased expression of GSK3B protein] (PMID 30208247)
- GSTM2 protein affects the chemical synthesis of Dinoprostone (PMID 10905636)
- GSTM3 protein affects the chemical synthesis of Dinoprostone (PMID 10905636)
- benzyloxycarbonylleucyl-leucyl-leucine aldehyde promotes the reaction [[Dinoprostone binds to and results in increased activity of PTGER1 protein] which results in increased expression of HIF1A protein] (PMID 20335389)
- [Dinoprostone binds to and results in increased activity of PTGER1 protein] which results in increased expression of HIF1A protein (PMID 20335389)
- Dinoprostone promotes the reaction [nickel sulfate results in increased expression of and results in increased activity of HIF1A protein] (PMID 23526216)
- Dinoprostone results in increased expression of and results in increased acetylation of HIF1A protein (PMID 30409902)
- HIF1A protein promotes the reaction [[Oxygen deficiency results in increased expression of PTGES protein] which results in increased chemical synthesis of Dinoprostone] (PMID 20042640)
- KAT2B protein affects the reaction [Dinoprostone results in increased expression of and results in increased acetylation of HIF1A protein] (PMID 30409902)
- [nickel sulfate co-treated with Dinoprostone] results in increased expression of HIF1A protein (PMID 18832182, 23526216)
- Pertussis Toxin inhibits the reaction [[Dinoprostone binds to and results in increased activity of PTGER1 protein] which results in increased expression of HIF1A protein] (PMID 20335389)
- Resveratrol inhibits the reaction [Dinoprostone results in increased expression of and results in increased acetylation of HIF1A protein] (PMID 30409902)
- SB 203580 inhibits the reaction [[nickel sulfate co-treated with Dinoprostone] results in increased expression of HIF1A protein] (PMID 23526216)
- Sirolimus inhibits the reaction [[Dinoprostone binds to and results in increased activity of PTGER1 protein] which results in increased expression of HIF1A protein] (PMID 20335389)
- SIRT1 protein inhibits the reaction [Dinoprostone results in increased expression of and results in increased acetylation of HIF1A protein] (PMID 30409902)
- Wortmannin inhibits the reaction [[Dinoprostone binds to and results in increased activity of PTGER1 protein] which results in increased expression of HIF1A protein] (PMID 20335389)
- HMOX1 protein inhibits the reaction [IL1B protein results in increased abundance of Dinoprostone] (PMID 22155307)
- HMOX1 protein promotes the reaction [cobaltiprotoporphyrin inhibits the reaction [[IL1B protein results in increased expression of PTGES protein] which results in increased abundance of Dinoprostone]] (PMID 19428335)
- [Dinoprostone co-treated with NAD] binds to HPGD protein (PMID 25526675)
- HPGD protein affects the abundance of Dinoprostone (PMID 19584167)
- HPGD protein results in increased metabolism of Dinoprostone (PMID 18500342)
- Dimaprit inhibits the reaction [HRH2 protein promotes the reaction [Dinoprostone results in increased abundance of Cyclic AMP]] (PMID 9187264)
- HRH2 protein promotes the reaction [Dinoprostone results in increased abundance of Cyclic AMP] (PMID 9187264)
- 6-isopropoxy-9-oxoxanthene-2-carboxylic acid inhibits the reaction [Dinoprostone results in increased activity of HSD11B1 protein] (PMID 17761898)
- Dibenz(b,f)(1,4)oxazepine-10(11H)-carboxylic acid, 8-chloro-, 2-acetylhydrazide promotes the reaction [Dinoprostone results in increased activity of HSD11B1 protein] (PMID 17761898)
- Dinoprostone promotes the reaction [HSD11B1 protein affects the oxidation of Hydrocortisone] (PMID 17761898)
- PTGER2 protein promotes the reaction [Dinoprostone results in increased activity of HSD11B1 protein] (PMID 17761898)
- Dinoprostone inhibits the reaction [[IL23A co-treated with IL1B] results in increased expression of IL10] (PMID 19273625)
- IL10 protein inhibits the reaction [Endotoxins results in increased abundance of Dinoprostone] (PMID 7582491)
- IL10 protein inhibits the reaction [IL1B protein results in increased abundance of Dinoprostone] (PMID 12548226, 7582491)
- IL10 protein results in increased abundance of Dinoprostone (PMID 12548226)
- Dinoprostone inhibits the reaction [Lipopolysaccharides results in increased secretion of [IL12A protein binds to IL12B protein]] (PMID 11369638)
- Dinoprostone inhibits the reaction [Lipopolysaccharides results in increased secretion of IL12B protein] (PMID 11369638)
- [TNF protein co-treated with IL1B protein co-treated with Dinoprostone] results in increased expression of IL12B protein (PMID 10614771)
- [Dinoprostone co-treated with IL23A] results in increased expression of IL17F (PMID 19273625)
- Dinoprostone promotes the reaction [[IL1B co-treated with IL23A] results in increased expression of IL17F] (PMID 19273625)
- Dinoprostone promotes the reaction [IL1B results in increased expression of IL17F] (PMID 19273625)
- IL1A protein results in increased abundance of Dinoprostone (PMID 15167967, 21513769)
- mofezolac inhibits the reaction [IL1A protein results in increased abundance of Dinoprostone] (PMID 15167967)
- N-(2-cyclohexyloxy-4-nitrophenyl)methanesulfonamide inhibits the reaction [IL1A protein results in increased abundance of Dinoprostone] (PMID 15167967)
- 1-((4-methylsulfonyl)phenyl)-3-trifluoromethyl-5-(4-fluorophenyl)pyrazole inhibits the reaction [IL1B results in increased chemical synthesis of Dinoprostone] (PMID 16529823)
- 1-Butanol inhibits the reaction [IL1B protein results in increased abundance of Dinoprostone] (PMID 11854442)
- 5,5-dimethyl-3-(3-fluorophenyl)-4-(4-methylsulfonyl)phenyl-2(5H)-furanone inhibits the reaction [IL1B protein results in increased abundance of Dinoprostone] (PMID 19751497)
- 6-hydroxy-2,5,7,8-tetramethylchroman-2-carboxylic acid inhibits the reaction [IL1B results in increased chemical synthesis of Dinoprostone] (PMID 16529823)
- 6-hydroxy-2,5,7,8-tetramethylchroman-2-carboxylic acid promotes the reaction [Aspirin inhibits the reaction [IL1B results in increased chemical synthesis of Dinoprostone]] (PMID 16529823)
- Acetaminophen inhibits the reaction [IL1B protein results in increased abundance of Dinoprostone] (PMID 12512699)
- [Arachidonic Acid results in increased abundance of Dinoprostone] promotes the reaction [IL1B protein results in increased expression of PTGS2 protein] (PMID 11112151)
- Ascorbic Acid inhibits the reaction [IL1B results in increased chemical synthesis of Dinoprostone] (PMID 16529823)
- Ascorbic Acid promotes the reaction [Aspirin inhibits the reaction [IL1B results in increased chemical synthesis of Dinoprostone]] (PMID 16529823)
- Aspirin inhibits the reaction [IL1B results in increased chemical synthesis of Dinoprostone] (PMID 16529823)
- Aspirin inhibits the reaction [[lipopolysaccharide, Escherichia coli O111 B4 co-treated with IL1B protein] results in increased abundance of Dinoprostone] (PMID 14762100)
- BAY 11-7085 inhibits the reaction [[IL1B protein co-treated with Oligomycins] results in increased abundance of Dinoprostone] (PMID 24609059)
- Butylated Hydroxyanisole inhibits the reaction [IL1B protein results in increased abundance of Dinoprostone] (PMID 1515551)
- Celecoxib promotes the reaction [Aspirin inhibits the reaction [[lipopolysaccharide, Escherichia coli O111 B4 co-treated with IL1B protein] results in increased abundance of Dinoprostone]] (PMID 14762100)
